A KEGG ortholog group

Pathways:
* Arabinogalactan biosynthesis - Mycobacterium (map00572)
* Metabolic pathways (map01100)

Name of this ortholog: cell wall biosynthesis protein
KEGG ortholog K27775
Symbol: lcp1, lcpA

Genes in model organisms:
* Mycobacterium tuberculosis H37Rv: Rv3267

Cross-references:
* COG: COG1316

References:
* Harrison J et al. Lcp1 Is a Phosphotransferase Responsible for Ligating Arabinogalactan to Peptidoglycan in Mycobacterium tuberculosis. mBio 7:mBio.00972-16 (2016) PMID:27486192
* Baumgart M et al. Impact of LytR-CpsA-Psr Proteins on Cell Wall Biosynthesis in Corynebacterium glutamicum. J Bacteriol 198:3045-3059 (2016) PMID:27551018
